SynGO synapse annotation of Scn10a
GO-CAM causal activity model. Organism: Rattus norvegicus.
Rationale: This publication shows that Nav1.8 is a sodium (ion) channel. rule: NAS_MFCC-BP rationale: Protein has voltage-gated ion channel activity and is localized in teh presynaptic membrane (show with high-resolution technique). The inference to term 'voltage-gated ion channel activity involved in regulation of presynaptic membrane potential (GO:0099508)' is trivial and non-controversial. Pinf_CC: [Q62968] SyNGO ID 535 (PMID:19162133, EM). Experimental description: p.396: We used two cell lines stably expressing Nav1.7 or Nav1.8 (Theriault et al., 2014) to study the effect of fluoxetine, paroxetine, and citalopram on two peripheral Naþ channels. Briefly, the cell lines were generated using the calcium phosphate method. HEK293 cells were transfected with a pIRESneo3/Nav vector. -- Highlighted 10 May 2017 15/5/2017 Pim - species of Nav channels is not listed in the Theriault et al., 2014 paper. In this paper the channel properties of Nav channeld in rat DRG neurons are compared to heterologously expressed channels in HEKcells. Logic dictates that these channels are also of rat species to allow for meaningfull comparison of channel properties.

Annotated activities:
1. voltage-gated monoatomic ion channel activity involved in regulation of presynaptic membrane potential, enabled by Scn10a [PMID 26187311]

Gene products: Scn10a